Klhl1 (MGI:MGI:2136335)
GO-CAM causal activity model. Organism: Mus musculus.

Annotated activities:
- Klhl1 acts causally upstream of or within locomotory behavior [mutant phenotype: PMID 17005861]
- Klhl1 acts causally upstream of or within adult walking behavior [mutant phenotype: PMID 17005861]
- Klhl1 acts causally upstream of or within cerebellar Purkinje cell layer development [mutant phenotype: PMID 17005861]
- Klhl1 acts causally upstream of or within dendrite development [mutant phenotype: PMID 17005861]
Other statements:
- Klhl1 (located in dendrite (part of cerebellum; part of Purkinje cell)) [direct assay: PMID 17005861]
- Klhl1 (located in neuronal cell body (part of cerebellum; part of Purkinje cell)) [direct assay: PMID 17005861]